Reaction: UDP-alpha-D-galactose(2-) (CHEBI:66914) + beta-D-galactosyl-(1->4)-N-acetyl-beta-D-glucosaminyl group (CHEBI:12357) => hydron (CHEBI:15378) + UDP(3-) (CHEBI:58223) + alpha-D-Galp-(1->3)-beta-D-Galp-(1->4)-D-GlcpNAc-yl group (CHEBI:17785)

Mechanism proposal 1 (rating 3 of 3): The mechanism follows a single step SNi reaction, in which hydrolysis of UDP-galactose occurs to form a galactose with an oxycarbenium ion character, which is stabilised by Glu317. The transition state is further stabilised by Arg365, Trp314 and Manganese ion. The galactose is transferred to the acceptor substrate by a nucleophilic attack of the hydroxyl group of its anomeric carbon to the oxycarbenium ion.
Step 1. UDP is eliminated from the substrate to form an oxycarbenium ion transition state.
Step 2. The activated polymer then adds to the oxycarbenium transition state to finish the reaction.
Chemical components: bimolecular nucleophilic addition, overall product formed, unimolecular elimination by the conjugate base, overall reactant used, proton transfer
References: (PMID:14621997); (PMID:11179209); (PMID:15229192); (PMID:19486884); (PMID:17493636); (PMID:12011052); (PMID:11592969); (PMID:11133981); (PMID:23578032)

Mechanism proposal 2 (rating 1 of 3): The reaction proceeds via nucleophilic attack on the UDP galactose substrate by the catalytic residue Glu317 to form a covalent glycosyl-enzyme intermediate. This allows the galactose to be transferred to the second substrate through nucleophilic attack by the deprotonated sugar oxygen on the anomeric carbon. The double displacement thus results in retention of configuration (alpha). The mechanism whereby the sugar oxygen is deprotonated is unclear, but seems likely to involve direct transfer of the proton to the UDP leaving group.
Step 1. Glu317 displaces UDP from the anomeric carbon, forming an enzyme-substrate adduct.
Step 2. The beta-galactosyl acceptor substrate displaces Glu317. This second inversion of stereochemistry at the anomeric centre results in retention of the alpha configuration.
Chemical components: enzyme-substrate complex formation, overall product formed, bimolecular nucleophilic substitution, native state of enzyme regenerated, enzyme-substrate complex cleavage, overall reactant used, atom stereo change
References: (PMID:11179209)

Catalytic residues:
- Trp356 (Trp356 in PDB 1vzx chain A, CATH 3.90.550.10): electrostatic stabiliser, hydrogen bond donor
- Glu317 (Glu317 in PDB 1vzx chain A, CATH 3.90.550.10): activator, covalently attached, electrostatic stabiliser, nucleofuge, nucleophile
- Gln247 (Gln247 in PDB 1vzx chain A, CATH 3.90.550.10): electrostatic stabiliser, hydrogen bond donor
- Trp314 (Tyr314 in PDB 1vzx chain A, CATH 3.90.550.10): electrostatic stabiliser, hydrogen bond donor
- His280 (His280 in PDB 1vzx chain A, CATH 3.90.550.10): electrostatic stabiliser, hydrogen bond donor
- Arg365 (Arg365 in PDB 1vzx chain A, CATH 3.90.550.10): electrostatic stabiliser

The enzyme is alpha-1,3-galactosetransferase (EC 2.4.1.87), M-CSA entry 356. Reference protein: GGTA1 (P14769) of Bos taurus (Bovine).
alpha-1,3-galactosetransferase catalyses the transfer of galactose from UDP-alpha-D-galactose into an alpha-1,3 linkage with beta-galactosyl groups in glycoconjugates. It belongs to the family of metal-dependent retaining glycosyltransferase. It is involved in the post translational modification glycosylation of proteins, occurring within the Golgi appararatus. The enzyme is found in many mammals, including most primates and New World monkeys but is not active in Old World primates. In this group, which also includes humans, the enzyme is inactivated by a frame shift mutation. Therefore, the product, alpha-galactose epitope, is the target of a large fraction of natural antibodies. Many mammals used for xenotranlation of organs express the alpha-galactose epitope product, and without inhibition of alpha-1, 3-galactosetransferase in the donor animal, the presence of antibodies specific to this epitope signal in the recipient human for an immune response towards the organ, resulting in rejection.
